Organism: Klebsiella variicola (strain 342) (Klebsiella pneumoniae)

Sub-pathway: dimethylallyl diphosphate from (2E)-4-hydroxy-3-methylbutenyl diphosphate
Step 1 of 1: 4-hydroxy-3-methylbut-2-enyl diphosphate reductase, gene ispH (KPK_4732), UniProt B5Y232, EC 1.17.7.4
  isopentenyl diphosphate + 2 oxidized [2Fe-2S]-[ferredoxin] + H2O = (2E)-4-hydroxy-3-methylbut-2-enyl diphosphate + 2 reduced [2Fe-2S]-[ferredoxin] + 2 H(+) [RHEA:24488]
  dimethylallyl diphosphate + 2 oxidized [2Fe-2S]-[ferredoxin] + H2O = (2E)-4-hydroxy-3-methylbut-2-enyl diphosphate + 2 reduced [2Fe-2S]-[ferredoxin] + 2 H(+) [RHEA:24825]
  Cofactors: [4Fe-4S] cluster
  Function: Catalyzes the conversion of 1-hydroxy-2-methyl-2-(E)-butenyl 4-diphosphate (HMBPP) into a mixture of isopentenyl diphosphate (IPP) and dimethylallyl diphosphate (DMAPP). Acts in the terminal step of the DOXP/MEP pathway for isoprenoid precursor biosynthesis.
  Evidence for the pathway: by sequence model

Sub-pathway: dimethylallyl diphosphate from isopentenyl diphosphate
Step 1 of 1: Isopentenyl-diphosphate Delta-isomerase, gene idi (KPK_0781), UniProt B5XUF5, EC 5.3.3.2
  isopentenyl diphosphate = dimethylallyl diphosphate [RHEA:23284]
  Cofactors: Mg(2+), Mn(2+)
  Location: Cytoplasm
  Evidence for the pathway: by sequence model

Pathway: dimethylallyl diphosphate biosynthesis (isoprenoid biosynthesis) in Klebsiella variicola (strain 342) (Klebsiella pneumoniae).
